A drug

## Efficacy
- Bleeding suppressant

This drug is Poliglusam (USAN/INN).
KEGG drug D05541

## Comment
- Antihemorrhagic

## Cross-references
- CAS: 9012-76-4
- PubChem: 47207206
- NIKKAJI: J203.725D
